# SIGIRR
Organism: Homo sapiens

Complexes listed under this subunit:
IL37_receptor: IL18R1, SIGIRR [CellPhoneDB, ICELLNET; PMID 25729923, 20959797, 24332029]
Interleukin-37 receptor-ligand complex: IL18R1, SIGIRR, IL37 [ComplexPortal; PMID 30819901, 20935647, 39126010, 28783685, 14755292, 27060871, 33826894]